Mir125b-2 (MGI:MGI:3618706)
GO-CAM causal activity model. Organism: Mus musculus.

Annotated activities:
- Mir125b-2 acts causally upstream of or within cellular response to tumor necrosis factor [PMID 19188425]
- Mir125b-2 acts causally upstream of or within long-term synaptic potentiation [PMID 25858512]
- Mir125b-2 acts causally upstream of or within cellular response to leukemia inhibitory factor [PMID 20439489]
- Mir125b-2 acts causally upstream of or within ossification [PMID 25751060]
- Mir125b-2 acts causally upstream of or within positive regulation of gene expression (input Smtn) [PMID 21993888]
- Mir125b-2 acts causally upstream of or within hematopoietic stem cell differentiation (occurs in bone marrow) [PMID 20660734]
- Mir125b-2 acts causally upstream of or within common myeloid progenitor cell proliferation (acts on population of myeloid cell) [PMID 20660734]
- Mir125b-2 acts causally upstream of or within sensory perception of sound [PMID 23646144]
- Mir125b-2 acts causally upstream of or within juxtaglomerular apparatus development [PMID 21993888]